multiple organisms: enzymatic reactions outside pathways, EC 4.6

Source: MetaCyc

Reactions:
- a ribonucleic acid + H2O => an [RNA]-3'-ribonucleoside-3'-phosphate + a 5'-hydroxy-ribonucleotide-3'-[RNA] + H+ (EC 4.6.1.19; 3.1.27.5-RXN)
   enzyme: 2-5A-dependent ribonuclease [Homo sapiens], encoded by RNASEL (Q05823)
- FAD => AMP + riboflavin cyclic-4',5'-phosphate (EC 4.6.1.15; RXN-11695)
   enzyme: FAD-AMP lyase (cyclizing) [Rattus norvegicus], encoded by Dak (Q4KLZ6); cofactors: Mn2+; inhibited by ATP (competitive), ADP (competitive), riboflavin cyclic-4',5'-phosphate (competitive)
- an mRNA + H2O => 2 mRNA fragment (EC 4.6.1.21; 3.1.27.6-RXN)
   enzyme: RNase I endoribonuclease [Escherichia coli], encoded by rna (b0611); inhibited by Ca2+, Mg2+
- ATP => cyclic-AMP + diphosphate (EC 4.6.1.1; ADENYLATECYC-RXN)
   enzyme: adenylate cyclase [Escherichia coli], encoded by cyaA (b3806); cofactors: Mg2+; inhibited by ATP (allosteric), 5'-D-arabinosyladenine triphosphate (competitive), Ca2+, diphosphate (noncompetitive), GTP (noncompetitive), ADP (noncompetitive); located in cytosol
- a 1-phosphatidyl-1D-myo-inositol => a 1,2-diacyl-sn-glycerol + D-myo-inositol 1,2-cyclic phosphate (EC 4.6.1.13; 3.1.4.10-RXN)
   enzyme: phosphatidylinositol diacylglycerol-lyase [Bacillus cereus], encoded by plcA (P14262); inhibited by myo-inositol (competitive)
- a 23S rRNA + H2O => 2 rRNA fragment (EC 4.6.1.21; RXN0-6526)
   enzyme: RNase I endoribonuclease [Escherichia coli], encoded by rna (b0611)
- a single-stranded RNA + H2O => 2 rRNA fragment (EC 4.6.1.21; RXN0-6527)
   enzyme: RNase I endoribonuclease [Escherichia coli], encoded by rna (b0611); inhibited by Mg2+, Ca2+
- a ribonucleic acid => an [RNA]-3'-ribonucleoside-2',3'-cyclophosphate + a 5'-hydroxy-ribonucleotide-3'-[RNA] (EC 4.6.1.22; RXN-19924)
   enzyme: tmRNA endonuclease [Escherichia coli], encoded by chpB (b4225)
